cyhalothrin
Apis mellifera, Comparative Toxicogenomics Database, MeSH C037304

Effects on cell and tissue processes:
- [cyhalothrin co-treated with acephate] results in increased glutathione derivative biosynthetic process, in Intestines (PMID 29563044)
- [[cyhalothrin co-treated with acephate] results in increased glutathione derivative biosynthetic process] which results in increased glutathionylation of Dinitrochlorobenzene, in Intestines (PMID 29563044)
- cyhalothrin results in increased glutathione derivative biosynthetic process, in Intestines (PMID 29563044)
- [cyhalothrin results in increased glutathione derivative biosynthetic process] which results in increased glutathionylation of Dinitrochlorobenzene, in Intestines (PMID 29563044)
- [cyhalothrin co-treated with acephate] results in increased negative regulation of hydrolase activity, in Intestines (PMID 29563044)
- [[cyhalothrin co-treated with acephate] results in increased negative regulation of hydrolase activity] which results in decreased hydrolysis of alpha-naphthyl acetate, in Intestines (PMID 29563044)
